# coronin-2
KEGG ortholog K13887
Symbol: CORO2

Functional classification
* KEGG Orthology (KO) > Brite Hierarchies > Protein families: signaling and cellular processes > Cytoskeleton proteins
* Cytoskeleton proteins > Eukaryotic cytoskeleton proteins > Actin filaments / Microfilaments > Actin-binding proteins > Cross-linking proteins

Genes in model organisms
* Homo sapiens (human): CORO2B, CORO2A
* Mus musculus (house mouse): Coro2a, Coro2b
* Rattus norvegicus (rat): Coro2b, Coro2a
* Danio rerio (zebrafish): coro2aa, coro2ab, coro2ba, coro2bb

References
* Huang W et al. Coronin 2A mediates actin-dependent de-repression of inflammatory response genes. Nature 470:414-8 (2011) PMID:21331046
* Nakamura T et al. A neurally enriched coronin-like protein, ClipinC, is a novel candidate for an actin cytoskeleton-cortical membrane-linking protein. J Biol Chem 274:13322-7 (1999) PMID:10224093
